PLEK: pathway-derived functional interactions
Reactome functional interaction network. Organism: Homo sapiens.

- PLEK is acted on by [expression control] SPI1.